MNXR153266: Coprogen transport via ABC system (periplasm)

Reaction: H(+) [side 1] + ADP [side 1] + Coprogen [side 1] + phosphate [side 1] = ATP [side 1] + Coprogen [side 2] + H2O [side 1]
Mass and charge balanced. Transport between compartments.

The same reaction in each source database:
- BiGG CPGNabcpp (Coprogen transport via ABC system (periplasm)): ADP C10H12N5O10P2 [cytosol] + Coprogen [cytosol] + H+ [cytosol] + Phosphate [cytosol] = ATP C10H12N5O13P3 [cytosol] + H2O H2O [cytosol] + Coprogen [periplasm]
